# The Plant Photosystem I Supercomplex (PSI) Family (TC 5.B.4)

Transporter Classification Database family. Class 5: Transmembrane Electron Carriers; subclass 5.B: Transmembrane 1-electron transfer carriers. Superfamily: Iron-Sulfur Protein (ISP) Superfamily.

Oxygenic photosynthesis is the principal producer of both oxygen and organic matter on Earth. Water, the electron donor for this process, is oxidized to O2 and four protons by PSII. The electrons that have been extracted from water are shuttled through a quinone pool and the cytochrome b6f complex to plastocyanin, a small, soluble, copper-containing protein. There are 12 core subunits and 4 different LHCIs (Ben-Shem et al. 2003).Solar energy that has been absorbed by PSI induces the translocation of an electron from plastocyanin at the inner face of the membrane (thylakoid lumen) to ferredoxin on the opposite side (stroma). PSI generates the most negative redox potential in nature (-1 V), and thus largely determines the global amount of enthalpy in living systems (Amunts et al. 2007). The structures of three of the four complexes that catalyse oxygenic photosynthesis in cyanobacteria have been solved at relatively high resolution, and the position of most of their amino acids and prosthetic groups has been defined. Thus, the architecture of oxygenic photosynthesis in cyanobacteria has largely been determined. The structure of the cytochrome b6f complex from chloroplasts of the algae Chlamydomonas reinhardtii has also been solved at high resolution, and has remarkable similarity to the cyanobacterial complex. Two high-resolution structures of light-harvesting complexes of PSII from higher plants have also been published (Cao et al. 2020).

All higher organisms on Earth receive energy directly or indirectly from oxygenic photosynthesis performed by plants, green algae and cyanobacteria. Photosystem I (PSI) is a supercomplex of reaction centre and light-harvesting complexes. It generates the most negative redox potential in nature. The structure of plant PSI has been solved at 3.4 Å resolution, revealing 17 protein subunits. The crystal structure of PSI provides a picture at near atomic detail of 11 out of 12 protein subunits of the reaction centre. At this level, 168 chlorophylls (65 assigned with orientations for Qx and Qy transition dipole moments), 2 phylloquinones, 3 Fe4S4 clusters and 5 carotenoids are described. This structural information extends the understanding of the most efficient nano-photochemical machine in nature. (Amunts et al., 2007).

PSI) is a light-energy converter with diverse light-harvesting antennas associated with its core. In green algae, an extremely large light-harvesting complex I (LHCI) captures and transfers energy to the PSI core. Qin et al. 2019 reported the structure of PSI-LHCI from a green alga Bryopsis corticulans at 3.49 Å resolution, obtained by single-particle cryo-electron microscopy, which revealed 13 core subunits including subunits characteristic of both prokaryotes and eukaryotes, and 10 light-harvesting complex a (Lhca) antennas that form a double semi-ring and an additional Lhca dimer, including a novel 4 TMS Lhca. In total, 244 chlorophylls were identified, some of which were located at key positions for the fast energy transfer.

In vascular plants, bryophytes and algae, the photosynthetic light reaction takes place in the thylakoid membrane where two transmembrane supercomplexes PSII and PSI work together with cytochrome b6f and ATP synthase to harvest the light energy and produce ATP and NADPH (Li et al. 2022). Vascular plant PSI is a 600-kDa protein-pigment supercomplex, the core complex of which is partly surrounded by peripheral light-harvesting complex I (LHCI) that captures sunlight and transfers the excitation energy to the core to be used for charge separation. PSI is unique mainly in the absorption of longer-wavelengths than PSII, fast excitation energy transfer including uphill energy transfer, and an extremely high quantum efficiency. Much effort has been dedicated to structural and functional studies of PSI-LHCI, leading to an understanding of how more than 200 cofactors are kept at the correct distance and geometry to facilitate fast energy transfer (Li et al. 2022).

PSI enables photo-electron transfer and regulates photosynthesis in the bioenergetic membranes of cyanobacteria and chloroplasts. A chloroplast PSI from the green alga Chlamydomonas reinhardtii is organized as a homodimer, comprising 40 protein subunits with 118 transmembrane helices that provide a scaffold for 568 pigments (Naschberger et al. 2022). CryoEM revealed that the absence of PsaH and Lhca2 gives rise to a head-to-head relative orientation of the PSI-light-harvesting complex I monomers, different from the oligomer in cyanobacteria. The light-harvesting protein Lhca9 is the key element for mediating this dimerization. The interface between the monomers is lacking PsaH and thus partially overlaps with the surface area that would bind one of the LHC II complexes in state transitions. A PSI-light-harvesting complex I model at 2.3 Å resolution, including a flexibly bound electron donor plastocyanin with orientations to all the pigments, as well as 621 water molecules that affect energy transfer pathways (Naschberger et al. 2022).